globoside MSGG (cpd38064) in ModelSEED biochemistry

formula C47H76N3O36R2, charge -1; SMILES *C(=O)N[C@@H](CO[C@@H]1O[C@H](CO)[C@@H](O[C@@H]2O[C@H](CO)[C@H](O[C@H]3O[C@H](CO)[C@H](O)[C@H](O[C@@H]4O[C@H](CO)[C@H](O)[C@H](O[C@@H]5O[C@H](CO)[C@H](O)[C@H](O[C@]6(C(=O)[O-])C[C@H](O)[C@@H](NC(C)=O)[C@H]([C@H](O)[C@H](O)CO)O6)[C@H]5O)[C@H]4NC(C)=O)[C@H]3O)[C@H](O)[C@H]2O)[C@H](O)[C@H]1O)[C@@H](*)O

Synonyms: MSGG(1-); SSEA-4(1-)

ChEBI 140623

Formed in:
- CMP-N-acetylneuraminate + Galactosylgloboside <=> CMP + H+ + globoside MSGG (rxn55849)
Consumed in:
- CMP-N-acetylneuraminate + globoside MSGG <=> CMP + H+ + globoside DSGG (rxn54024)